Hypothetical model for the trypsin-induced growth-dependent activation of the RumA locus in R
Trypsin Mediates Growth Phase-Dependent Transcriptional Regulation of Genes Involved in Biosynthesis of Ruminococcin A, a Lantibiotic Produced by a Ruminococcus gnavus Strain from a Human Intestinal Microbiota. Ana Gomez, et al. J Bacteriol. 2002 Jan;184(1):18-28. PMC134763, F6

Hypothetical model for the trypsin-induced growth-dependent activation of the RumA locus in R. gnavus E1. At the early stages of growth, low-level constitutive transcription from the p2 and p3 promoters gives rise to the basal expression of the operons encoding the two-component regulatory system, the unmodified RumA-precursor and the biosynthetic proteins. We suggest that, at the same time, a putative inducer peptide (IP) is synthesized and exported by the cell as an inactive precursor, pre-IP. Proteolytic processing of pre-IP by trypsin can lead to the accumulation of the active form (IP) in the culture medium during growth. When a certain threshold concentration of the IP is reached, the signal transduction pathway is triggered. The interaction of the IP with the external domain of the histidine kinase RumK finally induces the phosphorylation of the cytoplasmic regulator protein RumR, which in turn stimulates the transcription of the immunity operon and also amplifies the expression of the regulatory and biosynthetic operons. In the absence of trypsin, the pre-IP is not processed and, consequently, the signal triggering the growth-dependent regulatory mechanism is not effective. Hence, the transcription pattern of the RumA locus remains unchanged during growth. In the figure, wavy lines represent the positions and sizes of the transcripts. Their thickness reflects the relative amounts, as judged from Northern blotting (Fig. ). White boxes represent the immunity (I), regulatory (R), and biosynthetic (B) operons. Promoter activation is indicated by “+”. Dashed arrows represent the amplification of transcription from p2 and p3.
